EC 3.1.2.3: succinyl-CoA hydrolase

Other names: succinyl-CoA acylase
Class: Hydrolases (EC 3.-.-.-) > Acting on ester bonds (EC 3.1.-.-) > Thiolester hydrolases (EC 3.1.2.-)
Reaction catalysed:
- succinyl-CoA + H2O = succinate + CoA + H(+)
Rhea reactions: succinyl-CoA + H2O = succinate + CoA + H(+) (RHEA:11516)
Pathways recorded on its proteins:
- Lipid metabolism; fatty acid metabolism (3)
- Lipid metabolism; fatty acid biosynthesis (1)

Swiss-Prot proteins (5 in 3 organisms):
- Homo sapiens (Human): ACOT4 (Q8N9L9), ACOT8 (O14734)
- Mus musculus (Mouse): Acot4 (Q8BWN8), Acot8 (P58137)
- Rattus norvegicus (Rat): Acot8 (Q8VHK0)
